Pathway figure: HERV in schizophrenia
Paper: Retrotransposon: an insight into neurological disorders from perspectives of neurodevelopment and aging. Wenchuan Zhang, et al. Transl Neurodegener. 2025;14(NA). PMC11934714, F4
Possible Homo sapiens genes, matched automatically to the figure's text: DRD2, DISC1, LINC01930, CGAS, IRF3, AKT1, GPX4, SLC3A2, WNT5A, TRPC3, BDNF, DRD3

Caption: The role of HERV in schizophrenia. Overexpression of HERV-W env is widespread in the neurons of patients with schizophrenia. This triggers a series of intracellular signaling pathways that ultimately lead to neuronal apoptosis, ferroptosis, impaired morphology, and other functional changes that cause schizophrenia. The HERV-W Env protein interacts with and activates DRD2, leading to neuronal apoptosis through the DRD2/PP2A/Akt1/GSK3 pathway [144]. In addition, HERV-W Env reduces inhibition of the cGAS-STING pathway by inhibiting linc01930, which induces an immune response and ultimately leads to neuronal apoptosis [187]. HERV-W represses genes involved in ferroptosis repression, leading to an increase in ferroptosis [188]. HERV-W also recruits YY1, which promotes the transcription of miR-141-3p, leading to activation of the Wnt5A/JNK/Arp2 signaling pathway, resulting in neuronal morphological defects [189]. In addition, HERV-W Env inhibits 5HT4R and activates the SK2 gene [194]. HERV-W Env upregulates the expression of TRPC3, leading to an increase in intracellular Ca2+ concentration and activation of CREB [190]. This leads to the upregulation of schizophrenia-related genes such as SK3, DRD3, and BDNF, causing functional changes in neurons and ultimately leading to schizophrenia [146, 195, 196]
